Pyridoxal 5'-phosphate salvage in Yersinia pestis bv. Antiqua (strain Antiqua)

Class: Cofactor metabolism

Sub-pathway: pyridoxal 5'-phosphate from pyridoxal
Step 1 of 1: Pyridoxal kinase PdxY, gene pdxY (YPA_1714), UniProt Q1C792, EC 2.7.1.35
  pyridoxal + ATP = pyridoxal 5'-phosphate + ADP + H(+) [RHEA:10224]
  Cofactors: Mg(2+)
  Evidence for the pathway: by sequence model

Sub-pathway: pyridoxal 5'-phosphate from pyridoxamine 5'-phosphate
Step 1 of 1: Pyridoxine/pyridoxamine 5'-phosphate oxidase, gene pdxH (YPA_1716), UniProt Q1C790, EC 1.4.3.5
  pyridoxamine 5'-phosphate + O2 + H2O = pyridoxal 5'-phosphate + H2O2 + NH4(+) [RHEA:15817]
  pyridoxine 5'-phosphate + O2 = pyridoxal 5'-phosphate + H2O2 [RHEA:15149]
  Cofactors: FMN
  Evidence for the pathway: by sequence model

Sub-pathway: pyridoxal 5'-phosphate from pyridoxine 5'-phosphate
Step 1 of 1: Pyridoxine/pyridoxamine 5'-phosphate oxidase, gene pdxH (YPA_1716), UniProt Q1C790, EC 1.4.3.5
  pyridoxamine 5'-phosphate + O2 + H2O = pyridoxal 5'-phosphate + H2O2 + NH4(+) [RHEA:15817]
  pyridoxine 5'-phosphate + O2 = pyridoxal 5'-phosphate + H2O2 [RHEA:15149]
  Cofactors: FMN
  Evidence for the pathway: by sequence model
